Organism: Homo sapiens

Regulation collected from pathway and interaction resources:
IL1R1 (Interleukin-1 receptor type 1) activates or inhibits [this gene product] [HINT, HPRD, InnateDB, NetPath, SIGNOR, Wang; PMID 15866876, 20802483, 22426547, 9371760, 15044087, 9430229, 10854325, 17507369, 7775431]
MYD88 (Myeloid differentiation primary response protein MyD88) inhibits [this gene product] [HINT, HPRD, InnateDB, NetPath, SPIKE, Wang; PMID 13679373, 15849357, 9374458, 11880380, 17507369, 9430229]
IL1B (Interleukin-1 beta) activates [this gene product] [CellCall, CellTalkDB, EMBRACE, Fantom5, Guide2Pharma, HINT, HPMR, HPRD, InnateDB, NetPath, Ramilowski2015, SIGNOR, STRING, Wang, connectomeDB2020, iTALK, scConnect; PMID 9820540, 16306937, 20802483, 22426547, 7775431]
IL1A (Interleukin-1 alpha) activates [this gene product] [CellCall, CellTalkDB, EMBRACE, Fantom5, Guide2Pharma, HPRD, NetPath, Ramilowski2015, Wang, connectomeDB2020, iTALK, scConnect; PMID 9820540, 17507369, 7775431, 9862719]
IRAK1 (Interleukin-1 receptor-associated kinase 1) acts on [this gene product] [HINT, HPRD, InnateDB, NetPath, PhosphoPoint, SPIKE, Wang; PMID 9371760, 9374458, 15044087, 9430229]
IL1RL1 (Interleukin-1 receptor-like 1) activates [this gene product] [InnateDB, SIGNOR; PMID 19836339, 35238669]
IL33 (Interleukin-33) activates [this gene product] [Guide2Pharma, InnateDB, scConnect; PMID 18450470, 19836339]
PTPRD (Receptor-type tyrosine-protein phosphatase delta) acts on [this gene product] [Cellinker, Wojtowicz2020; PMID 32822567]
PTPRF (Receptor-type tyrosine-protein phosphatase F) acts on [this gene product] [Cellinker, Wojtowicz2020; PMID 32822567]
PTPRS (Receptor-type tyrosine-protein phosphatase S) acts on [this gene product] [Cellinker, Wojtowicz2020; PMID 32822567]
Signalling regulators without a cited paper, each inhibits [this gene product]: IL1RN [Guide2Pharma, Wang, scConnect]; IL36RN [Guide2Pharma, scConnect]; IRAK3 [Wang]
Signalling regulators without a cited paper, each activates [this gene product]: IL36A, IL36B, IL36G [Guide2Pharma, scConnect]; TP73 [Wang]
AR (Androgen receptor) regulates transcription of [this gene product] [HTRIdb; PMID 20610535]
FOXP3 (Forkhead box protein P3) regulates transcription of [this gene product] [HTRIdb; PMID 20554955]
Transcription factors without a cited paper, each regulates transcription of [this gene product]: ESR2 [TFe, DoRothEA confidence A]
Binding partners, no direction known: IL1R2 [HINT, HPRD, InnateDB, NetPath, Wang; PMID 20802483, 9862719]; IRAK2 [InnateDB, Wang; PMID 12659850]; IRAK4 [NetPath, Wang; PMID 17507369]; PIK3R1 [HPRD, Wang; PMID 10373529]; PRPF40A [HPRD, SPIKE; PMID 15231748, 16713569]; SIRPA [HPRD, NetPath, SPIKE, Wang; PMID 12483539]; TICAM2 [HPRD, SPIKE, Wang; PMID 12721283, 17145710]

Intercellular roles and location: adhesion, cell adhesion, cell surface, extracellular, intracellular, ligand, plasma membrane, plasma membrane transmembrane, receptor, secreted, transmembrane, transmembrane predicted
SIGNOR pathways: IL1 Signaling ; iCAF signaling in PDAC
NetPath pathways: Interleukin-1 (IL-1)
SignaLink pathways: JAK/STAT

Target: IL1RAP
Identifier: Q9NPH3
Protein name: Interleukin-1 receptor accessory protein